Left side:
- andilesin C: CHEBI:223334; formula C25H32O5, charge 0; SMILES CC12CC3C(=O)OCC34C(C)(CC3C5(C)C=CC(=O)OC(C)(C)C5CCC34C1)C2=O
- 2-oxoglutarate [2-oxoglutarate(2−)]: CHEBI:16810; formula C5H4O5, charge -2; SMILES O=C([O-])CCC(=O)C(=O)[O-]
- O2 [dioxygen]: CHEBI:15379; formula O2, charge 0; SMILES O=O
Right side:
- anditomin: CHEBI:219836; formula C25H30O5, charge 0; SMILES C=C1[C@@H]2C(=O)[C@]3(C)C[C@@H]4C(=O)OC[C@]14[C@@]1(CC[C@H]4C(C)(C)OC(=O)C=C[C@]4(C)[C@H]21)C3
- succinate [succinate(2−)]: CHEBI:30031; formula C4H4O4, charge -2; SMILES O=C([O-])CCC(=O)[O-]
- CO2 [carbon dioxide]: CHEBI:16526; formula CO2, charge 0; SMILES O=C=O
- H2O [water]: CHEBI:15377; formula H2O, charge 0; SMILES O
Reaction SMILES (left to right): [H]C12CCC34CC5(C)CC6C(=O)OCC63C(C)(CC4([H])C1(C)/C=C\C(=O)OC2(C)C)C5=O.O=C([O-])CCC(=O)C(=O)[O-].O=O>>[H][C@]12C(=C)[C@@]34COC(=O)[C@H]3C[C@](C)(C[C@]43CC[C@@]4([H])C(C)(C)OC(=O)/C=C\[C@]4(C)[C@]13[H])C2=O.O=C([O-])CCC(=O)[O-].O=C=O.[H]O[H]
Status: approved, chemically balanced.

Literature: PMID:25216349

These participants make up RHEA:82659: andilesin C + 2-oxoglutarate + O2 = anditomin + succinate + CO2 + H2O
Cross-references: MetaCyc RXN-16093
